Cyclosporine
Drosophila melanogaster, Comparative Toxicogenomics Database, MeSH D016572

Interactions in context:
- [Cyclosporine results in decreased activity of ABCB1 protein] inhibits the reaction [avermectin results in increased abundance of Calcium] (PMID 23523950)
